Organism: Homo sapiens

Regulation collected from pathway and interaction resources:
- E2F4 (Transcription factor E2F4) regulates transcription of [this gene product] [HTRIdb; PMID 17531812]

Intercellular roles and location: intracellular

Target: KTI12
Identifier: Q96EK9
Protein name: Protein KTI12 homolog